General flavonoid pathway leading to the biosynthesis of s
Poplar MYB115 and MYB134 Transcription Factors Regulate Proanthocyanidin Synthesis and Structure. Amy Midori James, et al. Plant Physiol. 2017 May;174(1):154-171. PMC5411147, Figure 1

General flavonoid pathway leading to the biosynthesis of s. CHS, Chalcone synthase; CHI, chalcone isomerase; F3′H, flavonoid 3′-hydroxylase; F3′5′H, flavonoid 3′,5′-hydroxylase; F3H, flavanone 3-hydroxylase; DFR, dihydroflavonol reductase; FLS, flavonol synthase; ANS, anthocyanidin synthase; LAR, leucoanthocyanidin reductase; ANR, anthocyanidin reductase; UFGT, UDP-Glc flavonoid 3-O-glucosyltransferase. Black arrows indicate the major metabolic routes to s in poplar leaves.
